L-lysine biosynthesis via DAP pathway in Mycobacterium tuberculosis (strain ATCC 25618 / H37Rv)

Class: Amino-acid biosynthesis

Sub-pathway: (S)-tetrahydrodipicolinate from L-aspartate
Step 1 of 4: Aspartokinase, gene ask (Rv3709c), UniProt P9WPX3, EC 2.7.2.4
  L-aspartate + ATP = 4-phospho-L-aspartate + ADP [RHEA:23776]
  Regulation: Feedback inhibition by threonine.
Step 2 of 4: Aspartate-semialdehyde dehydrogenase, gene asd (Rv3708c), UniProt P9WNX5, EC 1.2.1.11
  L-aspartate 4-semialdehyde + phosphate + NADP(+) = 4-phospho-L-aspartate + NADPH + H(+) [RHEA:24284] PMID:15752328, PMID:18323599
Step 3 of 4: 4-hydroxy-tetrahydrodipicolinate synthase, gene dapA (Rv2753c), UniProt P9WP25, EC 4.3.3.7
  L-aspartate 4-semialdehyde + pyruvate = (2S,4S)-4-hydroxy-2,3,4,5-tetrahydrodipicolinate + H2O + H(+) [RHEA:34171]
  Regulation: Is insensitive to feedback inhibition by (S)-lysine.
  Location: Cytoplasm
  Evidence for the pathway: by sequence model
Step 4 of 4: 4-hydroxy-tetrahydrodipicolinate reductase, gene dapB (Rv2773c), UniProt P9WP23, EC 1.17.1.8
  (S)-2,3,4,5-tetrahydrodipicolinate + NAD(+) + H2O = (2S,4S)-4-hydroxy-2,3,4,5-tetrahydrodipicolinate + NADH + H(+) [RHEA:35323]
  (S)-2,3,4,5-tetrahydrodipicolinate + NADP(+) + H2O = (2S,4S)-4-hydroxy-2,3,4,5-tetrahydrodipicolinate + NADPH + H(+) [RHEA:35331]
  Location: Cytoplasm
  Function: Catalyzes the conversion of 4-hydroxy-tetrahydrodipicolinate (HTPA) to tetrahydrodipicolinate (Probable). Can use both NADH and NADPH as a reductant, with NADH being 6-fold as effective as NADPH.
  Evidence for the pathway: by sequence model

Sub-pathway: LL-2,6-diaminopimelate from (S)-tetrahydrodipicolinate (succinylase route)
Step 1 of 3: 2,3,4,5-tetrahydropyridine-2,6-dicarboxylate N-succinyltransferase, gene dapD (Rv1201c), UniProt P9WP21, EC 2.3.1.117
  (S)-2,3,4,5-tetrahydrodipicolinate + succinyl-CoA + H2O = (S)-2-succinylamino-6-oxoheptanedioate + CoA [RHEA:17325] PMID:19394346
  Regulation: Is activated by Mg(2+), Ca(2+) and Mn(2+), and inhibited by Zn(2+) and Co(2+). Is not inhibited by EDTA in vitro.
  Location: Cytoplasm
  Evidence for the pathway: by sequence model
Step 2 of 3: Probable N-succinyldiaminopimelate aminotransferase DapC, gene dapC (Rv0858c), UniProt P9WPZ5, EC 2.6.1.17
  N-succinyl-(2S,6S)-2,6-diaminopimelate + 2-oxoglutarate = (S)-2-succinylamino-6-oxoheptanedioate + L-glutamate [RHEA:11960]
  Cofactors: pyridoxal 5'-phosphate
  Location: Cytoplasm
  Function: Involved in the lysine biosynthetic pathways. It catalyzes the transfer of an amino group from L-glutamate to N-succinyl-2-l-amino-6-oxoheptanedioate (N-succinyl-2-l-amino-6-ketopimelate) in a PLP-dependent reaction, yielding as products N-succinyl-l-2,6-diaminoheptanedioate (N-succinyl-diaminopimelate) and 2-oxoglutarate (Probable).
Step 3 of 3: Putative succinyl-diaminopimelate desuccinylase DapE, gene dapE (Rv1202), UniProt P9WHS9, EC 3.5.1.18
  N-succinyl-(2S,6S)-2,6-diaminopimelate + H2O = (2S,6S)-2,6-diaminopimelate + succinate [RHEA:22608]
  Cofactors: Zn(2+), Co(2+)
  Function: Catalyzes the hydrolysis of N-succinyl-L,L-diaminopimelic acid (SDAP), forming succinate and LL-2,6-diaminoheptanedioate (DAP), an intermediate involved in the bacterial biosynthesis of lysine and meso-diaminopimelic acid.

Sub-pathway: DL-2,6-diaminopimelate from LL-2,6-diaminopimelate
Step 1 of 1: Diaminopimelate epimerase, gene dapF (Rv2726c), UniProt P9WP19, EC 5.1.1.7
  (2S,6S)-2,6-diaminopimelate = meso-2,6-diaminopimelate [RHEA:15393] PMID:16907737, PMID:18269631
  Regulation: Inhibited by sulphydryl alkylating agents, 2-nitro-5-thiocyanatobenzoate (NTCB), 5,50-dithiobis(2-nitrobenzoic acid) (DTNB) and 1,2-benzisothiazolidine 3-one (BIT) at nanomolar concentrations.
  Location: Cytoplasm
  Evidence for the pathway: curator inference

Sub-pathway: L-lysine from DL-2,6-diaminopimelate
Step 1 of 1: Diaminopimelate decarboxylase, gene lysA (Rv1293), UniProt P9WIU7, EC 4.1.1.20
  meso-2,6-diaminopimelate + H(+) = L-lysine + CO2 [RHEA:15101]
  Cofactors: pyridoxal 5'-phosphate
  Function: Specifically catalyzes the decarboxylation of meso-diaminopimelate (meso-DAP) to L-lysine (Probable). Is essential for the viability of M.tuberculosis in the host (PubMed:12637582).
  Evidence for the pathway: by sequence model
